Regulon: BDP_2100 regulon
Organism: Bifidobacterium dentium Bd1
Source: RegPrecise 3
Regulator type: Transcription factor
Size: 5 genes in 2 operons
Method: comparative genomics reconstruction; positions are relative to the first gene's start codon
Biological process: Carbohydrate metabolism
Regulator family: LacI
Regulator locus tag: BDP_2100
Regulog: BDP_2100 - Bifidobacteriaceae

Regulated operons:
Operon BDP_2100
  Sites: CATGCTAAACGTTTGTGATA at -86 (score 4.6); CATCACAAACGTTTAGCAAA at -57 (score 6.5)
  BDP_2100: Transcriptional regulator, LacI family
Operon BDP_2099-BDP_2098-BDP_2097-BDP_2096
  Site: GAAAATAAACGTTTAGCATA at -46 (score 7)
  BDP_2099: Anhydro-N-acetylmuramic acid kinase
  BDP_2098: ABC-type sugar transport system, ATPase component
  BDP_2097: ABC-type sugar transport system, permease component
  BDP_2096: ABC-type sugar transport system, substrate-binding component
